EIF3I (eukaryotic translation initiation factor 3, subunit I)
Signalling relations curated in SPIKE. Organism: Homo sapiens.

- Member of: eIF3 subunits complex (complex)
- Upstream: TGFBR2 activates (+) EIF3I by phosphorylation [Chen 1995, PMID 7566156]
- Interacts with: EIF3A (Y2H) [PMID 17145710, 17353931]; CCNA1 (Y2H) [PMID 17145710]; EIF3J (Y2H) [PMID 17145710]; CSH1 (Y2H) [PMID 17145710]; ACTB (Y2H) [PMID 17145710]; PAK2 (Y2H) [PMID 17145710, 17353931]; LYAR (IP) [PMID 17353931]; HLA-B (Y2H) [PMID 17145710, 17353931]; EIF3G (Y2H) [PMID 17094969]; EIF1B (Y2H) [PMID 17145710, 17353931]; TRAF6 (Y2H) [PMID 17145710, 17353931]; TGFBR2 [PMID 7566156]; TFE3 (Y2H) [PMID 17145710]; TGFB1 (IP) [PMID 16189514]; EIF3B (IP) [PMID 14688252]; SGK1 (Y2H) [PMID 17145710, 17353931]; ARF6 (Y2H) [PMID 17145710]; EIF6 (Y2H) [PMID 17145710, 17353931]; MCC (Y2H) [PMID 17145710]; TNFRSF14 (Y2H) [PMID 17145710, 17353931]